EC 4.2.1.77, trans-L-3-hydroxyproline dehydratase (SABIO-RK enzyme)
Other names: trans-L-3-hydroxyproline hydro-lyase (Delta1-pyrroline-2-carboxylate-forming); trans-L-3-hydroxyproline hydro-lyase
Class: Lyases > Carbon-oxygen lyases > Hydro-lyases

Reactions measured:
- trans-L-3-Hydroxyproline <-> H2O + delta1-Pyrroline 2-carboxylate